Pathway figure: Proposed model of AtCAD7 function
Paper: Negative Immune Regulator CAD7 Functions as a Small‐Molecule Aldehyde Reductase and Increases Histamine Accumulation in Arabidopsis. Liwen Ding, et al. Mol Plant Pathol. 2025 Dec;26(12). PMC12744961, F6

Caption: Proposed model of AtCAD7 function. As a small‐molecule aldehyde reductase, AtCAD7 catalyses the conversion of diverse small aldehyde substrates, including histamine‐derived aldehydes. In AtCAD7‐overexpression lines, the small‐molecule aldehyde reductase activity of AtCAD7 uses NADPH as a coenzyme factor to reduce imidazole‐4‐carbaldehyde and 1‐methylimidazole‐4‐carboxaldehyde to their corresponding alcohols. This achieves the derepression of histamine‐derived aldehydes on histidine decarboxylase (HDC), thereby enhancing histamine accumulation and plant susceptibility to Phytophthora parasitica. In AtCAD7‐silenced lines, the content of scopolin and chlorogenic acid is increased through the activated phenylpropanoid biosynthetic pathway, resulting in enhanced plant disease resistance
